# Spermatogenic Failure, Nonobstructive, Y-Linked
Organism: Homo sapiens
Source: DisGeNet, disease

Members (15):
1. BPY2, CDY1, CDY2A, DAZ1, DAZ2, DAZ3, DDX3Y, HSFY2, KDM5D, PRY, RBMY1A1, RPS4Y2, USP9Y, VCY1B, XKRY